# Cytochrome c oxidase subunit 6A2, mitochondrial (gene COX6A2, UniProt Q02221, HMDBP03145, locus 16p); also called COX VIa-M, COXVIAH, Cytochrome c oxidase polypeptide VIa-heart, Cytochrome c oxidase subunit VIA-muscle

Organism: Homo sapiens
Type: enzyme
Location: Mitochondrion inner membrane
General function: Involved in cytochrome-c oxidase activity
Specific function: This protein is one of the nuclear-coded polypeptide chains of cytochrome c oxidase, the terminal oxidase in mitochondrial electron transport
Domains: COX6A (PF02046)

## Associated metabolites
Oxygen; Water; Cholic acid (PMID 10592235)

## Gene Ontology
Component: mitochondrial membrane part; membrane; mitochondrial inner membrane; organelle inner membrane; organelle membrane; mitochondrial respiratory chain complex iv; membrane part; cell part
Function: cytochrome-c oxidase activity; heme-copper terminal oxidase activity; catalytic activity; oxidoreductase activity

## References
PMID 15489334, PMID 1327966, PMID 9177785